Ligand: Adgrb1
Organism: Mus musculus
Protein name: Adhesion G protein-coupled receptor B1

Receptors in cell-cell communication lists:
1. Rtn4r (Reticulon-4 receptor): listed by ConnectomeDB2025; inferred from the human pair; PMID 30477585
2. Rtn4rl1 (Reticulon-4 receptor-like 1): listed by ConnectomeDB2025; inferred from the human pair; PMID 30477585
3. Rtn4rl2 (Reticulon-4 receptor-like 2): listed by ConnectomeDB2025; inferred from the human pair; PMID 30477585